# hexestrol
Type: chemical
Organism: Homo sapiens
Identifier: CHEBI:31669

Targets:
hexestrol (chemical) down-regulates AKR1C1 by chemical inhibition. Other
hexestrol (chemical) down-regulates AKR1C2 by chemical inhibition. Other
hexestrol (chemical) down-regulates the activity of ESR1 by chemical inhibition. PMID 9048584